Type: synthetic organic

Targets:
- Farnesoid X receptor [NR1H4] (agonist, selective; pEC50 9.7; human; PMID 29148806)
- Farnesoid X receptor [NR1H4] (agonist; pEC50 8.0; human; PMID 42271063)

Ligand: tropifexor